Nuclear factor kappa B and its activation mechanisms
MicroRNA Roles in the Nuclear Factor Kappa B Signaling Pathway in Cancer. Jin’en Wu, et al. Front Immunol. 2018;9:546. PMC5868594, Figure 1

Structure of nuclear factor kappa B (NF-κB) and its activation mechanisms. (A) Homodimerization and heterodimerization of NF-κB1. Homodimer p50 lacks transcriptional activation domains and is unable to bind to DNA. Heterodimers are repressed by IκB. (B) Homodimerization and heterodimerization of NF-κB2. Homodimer p52 lacks transcriptional activation domains and is unable to bind to DNA. Heterodimers are repressed by IκB. (C) Classical pathway of NF-κB activation. This pathway is mediated by IκB kinase complex (IKK), leading to phosphorylation and degradation of IκB. (D) Alternative pathway of NF-κB activation. This pathway involves IKKα activation via NF-κB-inducing kinase (NIK) and induces the phosphorylation of p100, leading to the generation and translocation of p52.

Automatic matches of the figure's words to Homo sapiens gene names (unchecked): RHD, RELA, RELB
